One subsystem of Published model iCB925, a genome-scale metabolic model of an organism that the file does not name: 2 reactions and 4 genes.
The model file names no subsystems; reactions are grouped by the subsystem or pathway that their identifiers have in BiGG, VMH, KEGG or MetaCyc, so a group may be only a fragment of its pathway.

1. Glutamine synthetase, EC 6.3.1.2
   atp + glu-L + nh4 → adp + gln-L + h + pi  (cytoplasm)
   Genes: Cbei_0444 or Cbei_4206

2. Glutamate synthase (NADPH), EC 1.4.1.13
   akg + gln-L + h + nadph → 2 glu-L + nadp  (cytoplasm)
   Genes: Cbei_4203 or Cbei_4204

Subsystem: Glutamate metabolism